Nuclear Phosphoinositide-Specific Phospholipase C B1 Controls Cytoplasmic CCL2 mRNA Levels in HIV-1 gp120-Stimulated Primary Human Macrophages
Nuclear Phosphoinositide-Specific Phospholipase C β1 Controls Cytoplasmic CCL2 mRNA Levels in HIV-1 gp120-Stimulated Primary Human Macrophages. Francesca Spadaro, et al. PLoS One. 2013;8(3):e59705. PMC3610878, F9

Binding of gp120 to CCR5 triggers PC-PLC-driven activation of ERK1/2 MAPK, required for NF-kB and nuclear PI-PLC β1 activation, ultimately leading to CCL2 transcription and nuclear export of CCL2 mRNA. The natural CCR5 ligand CCL4 activates nuclear PI-PLC β1 in an ERK1/2 independent way, but does not trigger PC-PLC and NF-kB and does not induce CCL2 expression.

Candidate Mus musculus genes, from OCR of the figure and alias matching: gp, Ccr5, Ccl2
